One subsystem of OptFlux repository model iVS941, a genome-scale metabolic model of Methanosarcina acetivorans C2A: 7 reactions and 4 genes.
The model file names no subsystems; reactions are grouped by the subsystem or pathway that their identifiers have in BiGG, VMH, KEGG or MetaCyc, so a group may be only a fragment of its pathway.

1. adenylate kinase Inorganic triphosphate, EC 2.7.4.3
   AMP + Inorganic triphosphate <=> ADP + Diphosphate  (cytosol)
   Genes: MA_RS05715

2. CTP synthase NH3, EC 6.3.4.2
   ATP + Ammonium + UTP => ADP + CTP + 2 H + Phosphate  (cytosol)
   Genes: pyrG

3. dihydroorotic acid dehydrogenase f420
   S Dihydroorotate + coenzyme ferredoxin 420 2 oxidized <=> coenzyme ferredoxin 420 2 reduced + Orotate  (cytosol)
   Genes: MA_RS03060

4. nucleoside triphosphatase dATP
   dATP + H2O => dADP + H + Phosphate  (cytosol)
   Genes: MA_RS19310

5. nucleoside triphosphatase dCTP, EC 3.6.1.15
   dCTP + H2O => dCDP + H + Phosphate  (cytosol)
   Genes: MA_RS19310

6. nucleoside triphosphatase dUTP, EC 3.6.1.15, 3.6.1.39
   dUTP + H2O => dUDP + H + Phosphate  (cytosol)
   Genes: MA_RS19310

7. nucleoside triphosphatase dTTP, EC 3.6.1.39, 3.6.1.5
   dTTP + H2O => dTDP + H + Phosphate  (cytosol)
   Genes: MA_RS19310

Subsystem: Nucleotide Metabolism